vax2 (ZFIN:ZDB-GENE-030904-8)
GO-CAM causal activity model. Organism: Danio rerio.

Annotated activities:
- vax2 acts causally upstream of or within optic nerve development [mutant phenotype: PMID 12538521]
- vax2 acts causally upstream of or within regulation of retinal ganglion cell axon guidance [mutant phenotype: PMID 12538521]
- vax2 acts causally upstream of or within negative regulation of intrinsic apoptotic signaling pathway by p53 class mediator [genetic interaction: PMID 23669349]
- vax2 acts causally upstream of or within retina development in camera-type eye [mutant phenotype: PMID 12538521]
- vax2 acts causally upstream of or within closure of optic fissure [mutant phenotype: PMID 12538521]
- vax2 acts causally upstream of or within retina morphogenesis in camera-type eye [genetic interaction: PMID 23669349]
- vax2 has sequence-specific DNA binding [direct assay: PMID 23669349]